# SUGP1 (SURP and G-patch domain containing 1)

Organism: Homo sapiens
Source: OmniPath curated transcription factor targets

Targets, with the resources that list them (1):
- IL1B (interleukin 1 beta): TRRUST; PMID 9878621
